Pathway: thiamine diphosphate biosynthesis
Organism: Burkholderia lata (strain ATCC 17760 / DSM 23089 / LMG 22485 / NCIMB 9086 / R18194 / 383)

Class: Cofactor biosynthesis

Member: Phosphomethylpyrimidine synthase, gene thiC (Bcep18194_A4331), UniProt Q39HY9, EC 4.1.99.17
  5-amino-1-(5-phospho-beta-D-ribosyl)imidazole + S-adenosyl-L-methionine = 4-amino-2-methyl-5-(phosphooxymethyl)pyrimidine + CO + 5'-deoxyadenosine + formate + L-methionine + 3 H(+) [RHEA:24840]
  Cofactors: [4Fe-4S] cluster
  Evidence for the pathway: by sequence model
Member: Thiazole synthase, gene thiG (Bcep18194_A3510), UniProt Q39KA4, EC 2.8.1.10
  [ThiS sulfur-carrier protein]-C-terminal-Gly-aminoethanethioate + 2-iminoacetate + 1-deoxy-D-xylulose 5-phosphate = [ThiS sulfur-carrier protein]-C-terminal Gly-Gly + 2-[(2R,5Z)-2-carboxy-4-methylthiazol-5(2H)-ylidene]ethyl phosphate + 2 H2O + H(+) [RHEA:26297]
  Location: Cytoplasm
  Function: Catalyzes the rearrangement of 1-deoxy-D-xylulose 5-phosphate (DXP) to produce the thiazole phosphate moiety of thiamine. Sulfur is provided by the thiocarboxylate moiety of the carrier protein ThiS. In vitro, sulfur can be provided by H(2)S.
  Evidence for the pathway: by sequence model
